Pathway figure: Acute Intoxication With Alcohol Reduces Trauma-Induced Proinflammatory Response and Barrier Breakdown in the Lung via the Wnt/Beta-Catenin Signaling Pathway
Paper: Acute Intoxication With Alcohol Reduces Trauma-Induced Proinflammatory Response and Barrier Breakdown in the Lung via the Wnt/β-Catenin Signaling Pathway. Laurens Noack, et al. Front Immunol. 2022;13:866925. PMC9159919, F7
Candidate Homo sapiens genes, from OCR of the figure and alias matching: APC, RIPK4, SOST, CDH1, CXCL1, CTNNB1
Candidate Mus musculus genes, from OCR of the figure and alias matching: Apc, Ripk4, Sost, Cdh1, Cxcl1, Ctnnb1

Caption: A simplified, graphical depiction of the regulation mechanism of the Wnt/β-catenin signaling by the acute ethanol intoxication (EI) (A) and with the major trauma injury (B). (A) Suspected mechanism of the EI influence over the activity of the canonical Wnt/β-catenin. According to our findings, we observed that acute alcohol intake leads to the elevated levels of Sost gene expression, whose product, sclerostin, acts as a natural competitor inhibitor for Wnt receptors. Additionally, we noticed increased expression levels of both receptor-interacting protein kinase 4 (RIPK4) and A20 protein in the same EI setting. Interestingly, it was reported before that RIPK4 appears to be a positive regulator of canonical Wnt/β-catenin signaling, while A20 protein seems to be the natural inhibitor of RIPK4 activity and presumably regulates the Wnt/β-catenin signaling through this kinase (). In our findings, the upregulated levels appear to be contradictory to these results; however, both levels of A20 and RIPK4 seem to compensate each other, and thus, one may suspect an interaction between those, which cancels the RIPK4-upregulating activity, as the Wnt/β-catenin-driven trauma-induced inflammation is suppressed compared to the ctrl group. However, further investigation is required, especially on the field of the base protein expression and gene transcription and the involvement of the alcohol as a potential regulator of A20–RIPK4 interplay. (B) Trauma-based breakdown of the lung barrier through the positive regulation of Wnt/β-catenin signaling in the presence of alcohol. The major trauma injury affects the internal sclerostin and wnt3a ligand competition of the Fzd and LRP-5/6 receptor by favoring the expression of the latter, thus stimulating the destruction complex disruption and β-catenin release to the cytosol. In addition, β-catenin appears to dissociate from E-cadherin-based AJ (adherens junction) complexes, thus disrupting the cell–cell interactions of epithelial cells. At the same time, the expression levels of A20 and RIPK4 seem to decrease; however, it is unknown if this downregulation influences the withdrawal of the destruction complex from the cytosol or maybe it is a time-dependent interaction that requires kinetics-based observations, so that the fold change in time of both molecules during the transition between off and on states can be followed. APC: adenomatous polyposis coli, AXIN: the axis inhibition protein scaffold protein, βTrCP: the beta-transducin repeat containing protein, CKI: casein kinase, Fzd: frizzled protein, GSK3β: glycogen synthase kinase 3β, LRP 5/6: low-density lipoprotein receptor-related protein 5/6.
